MNXR154927: reaction in the MetaNetX namespace

Reaction: (4R,5S)-dethiobiotin + Sulfurated [sulfur carrier] + S-adenosyl-L-methionine = Unsulfurated [sulfur carrier] + 5'-deoxyadenosine + biotin + L-methionine
Not balanced or not checked.
Compounds:
- (4R,5S)-dethiobiotin (MNXM1020; chebi:149473), C10H17N2O3, charge -1, SMILES C[C@@H]1NC(=O)N[C@@H]1CCCCCC(=O)[O-]
- Sulfurated [sulfur carrier] (MNXM1094144; biggM:ssc)
- S-adenosyl-L-methionine (MNXM1363767; chebi:59789), C15H23N6O5S, charge 1, SMILES C[S+](CC[C@H]([NH3+])C(=O)[O-])C[C@H]1O[C@@H](N2C=NC3=C2N=CN=C3N)[C@H](O)[C@@H]1O
- Unsulfurated [sulfur carrier] (MNXM1094424; biggM:unsc)
- 5'-deoxyadenosine (MNXM1103313; chebi:17319), C10H13N5O3, charge 0, SMILES C[C@H]1O[C@@H](N2C=NC3=C2N=CN=C3N)[C@H](O)[C@@H]1O
- biotin (MNXM304; chebi:57586), C10H15N2O3S, charge -1, SMILES O=C([O-])CCCC[C@@H]1SC[C@@H]2NC(=O)N[C@@H]21
- L-methionine (MNXM738804; chebi:57844), C5H11NO2S, charge 0, SMILES CSCC[C@H]([NH3+])C(=O)[O-]

The same reaction in each source database:
- BiGG BTS4E: Biotin + 5'-Deoxyadenosine + L-Methionine + Unsulfurated [sulfur carrier] = S-Adenosyl-L-methionine + Dethiobiotin + Sulfurated [sulfur carrier]
